# Jasmolin I
KEGG compound C16780

[Properties]
Formula: C21H30O3
Exact mass: 330.2195
Mol weight: 330.4611

[Pathways]
alpha-Linolenic acid metabolism (map00592)

[Classification]
Lipids > PR  Prenol lipids > PR01 Isoprenoids > PR0102 C10 isoprenoids (monoterpenes) > PR010206 Cyclopropane and cyclobutane monoterpenoids

[Cross-references]
CAS: 4466-14-2
PubChem: 96023304
ChEBI: 39113
LIPIDMAPS: LMPR0102060004
NIKKAJI: J8.736J
